A lipid-related gene of Arabidopsis thaliana (LIPID MAPS Proteome Database).

Function: May be involved in the transport of sterols. {ECO:0000250}.
Similarity: Belongs to the OSBP family. {ECO:0000305}.
Tissue Specificity: Expressed in roots, leaves, stems and flowers. {ECO:0000269 PubMed:16897474}.
GO function: lipid binding (IEA)
GO process: lipid transport (IEA)
GO component: cytosol (IDA)
Domains: Oxysterol-binding protein; Oxysterol-binding protein, conserved site

The entry described above is ORP3C, oxysterol binding protein-related protein 3C (Arabidopsis thaliana).